Caption: Metabolic pathway summarizing the compound-induced changes in the C. reinhardtii metabolome identified by NMR and GC-MS (metabolites of interest). Metabolites that were only identified by NMR are colored blue. Metabolites that were only identified by GC-MS are colored red. Metabolites identified by both methods are colored black, and metabolites not identified are colored grey. The total numbers of metabolites of interest within these metabolic pathways that were identified by either NMR, GC-MS, or both techniques were 14, 16 and 17 metabolites, respectively. Reprinted with permission from Ref. []. Copyright 2018 American Chemical Society.
Paper: NMR and Metabolomics—A Roadmap for the Future. David S. Wishart, et al. Metabolites. 2022 Aug;12(8):678. PMC9394421, F3
Pathway figure: NMR and Metabolomics—A Roadmap for the Future
